Adenosine
Organism: Homo sapiens

Receptors in cell-cell communication lists:
1. ADORA1 (Adenosine receptor A1): listed by MEBOCOST, MetaLinksDB; metabolite receptor; metabolite activation; metabolite binding; score 999; PMID 28598776, 23956030, 31675497, 27747290, 28196272, 33067580
2. ADORA2A (Adenosine receptor A2a): listed by MEBOCOST, MetaLinksDB; metabolite receptor; metabolite activation; metabolite binding; score 999; PMID 34255555, 29298852, 28598776, 23956030, 27747290, 17616786, 19635551
3. ADORA2B (Adenosine receptor A2b): listed by MEBOCOST, MetaLinksDB; metabolite receptor; metabolite activation; metabolite binding; score 994; PMID 28598776, 23956030, 23540714, 25087184, 27747290, 22504483, 31570448
4. ADORA3 (Adenosine receptor A3): listed by MEBOCOST, MetaLinksDB; metabolite receptor; metabolite activation; PMID 23956030, 26194548, 28598776
5. ACKR3 (Atypical chemokine receptor 3): listed by MetaLinksDB; metabolite binding; score 921
6. ADRA1A (Alpha-1A adrenergic receptor): listed by MetaLinksDB; metabolite binding; score 237
7. ADRA1B (Alpha-1B adrenergic receptor): listed by MetaLinksDB; metabolite binding; score 237
8. ADRA1D (Alpha-1D adrenergic receptor): listed by MetaLinksDB; metabolite binding; score 237
9. ADRA2A (Alpha-2A adrenergic receptor): listed by MetaLinksDB; metabolite binding; score 930
10. ADRA2C (Alpha-2C adrenergic receptor): listed by MetaLinksDB; metabolite binding; score 928
11. ADRB1 (Beta-1 adrenergic receptor): listed by MetaLinksDB; metabolite binding; score 970; metabolite inhibition
12. ADRB2 (Beta-2 adrenergic receptor): listed by MetaLinksDB; metabolite binding; score 978; metabolite inhibition
13. ADRB3 (Beta-3 adrenergic receptor): listed by MetaLinksDB; metabolite binding; score 968; metabolite inhibition
14. AGTR1 (Type-1 angiotensin II receptor): listed by MetaLinksDB; metabolite binding; score 237
15. AGTR2 (Type-2 angiotensin II receptor): listed by MetaLinksDB; metabolite binding; score 921
16. APLNR (Apelin receptor): listed by MetaLinksDB; metabolite binding; score 928
17. AVPR1A (Vasopressin V1a receptor): listed by MetaLinksDB; metabolite binding; score 298
18. AVPR1B (Vasopressin V1b receptor): listed by MetaLinksDB; metabolite binding; score 308
19. AVPR2 (Vasopressin V2 receptor): listed by MetaLinksDB; metabolite binding; score 921
20. BDKRB1 (B1 bradykinin receptor): listed by MetaLinksDB; metabolite binding; score 921
21. BRS3 (Bombesin receptor subtype-3): listed by MetaLinksDB; metabolite binding; score 237
22. CCKAR (Cholecystokinin receptor type A): listed by MetaLinksDB; metabolite binding; score 237
23. CCKBR (Gastrin/cholecystokinin type B receptor): listed by MetaLinksDB; metabolite binding; score 237
24. CCR1 (C-C chemokine receptor type 1): listed by MetaLinksDB; metabolite binding; score 921
25. CCR3 (C-C chemokine receptor type 3): listed by MetaLinksDB; metabolite binding; score 921
26. CCR4 (C-C chemokine receptor type 4): listed by MetaLinksDB; metabolite binding; score 921
27. CCR5 (C-C chemokine receptor type 5): listed by MetaLinksDB; metabolite binding; score 930
28. CCR9 (C-C chemokine receptor type 9): listed by MetaLinksDB; metabolite binding; score 921
29. CFTR (Cystic fibrosis transmembrane conductance regulator): listed by MetaLinksDB; metabolite activation; score 791
30. CNR1 (Cannabinoid receptor 1): listed by MetaLinksDB; metabolite binding; score 939
31. CNR2 (Cannabinoid receptor 2): listed by MetaLinksDB; metabolite binding; score 927
32. CXCR4 (C-X-C chemokine receptor type 4): listed by MetaLinksDB; metabolite binding; score 986; metabolite activation
33. CXCR6 (C-X-C chemokine receptor type 6): listed by MetaLinksDB; metabolite binding; score 921
34. DRD2 (Dopamine receptor D2): listed by MetaLinksDB; metabolite binding; score 940
35. DRD3 (Dopamine receptor D3): listed by MetaLinksDB; metabolite binding; score 928
36. DRD4 (Dopamine receptor D4): listed by MetaLinksDB; metabolite binding; score 928
37. DRD5 (Dopamine receptor D5): listed by MetaLinksDB; metabolite binding; score 921
38. EDNRA (Endothelin-1 receptor): listed by MetaLinksDB; metabolite binding; score 397
39. EDNRB (Endothelin receptor type B): listed by MetaLinksDB; metabolite binding; score 487
40. FFAR4 (Free fatty acid receptor 4): listed by MetaLinksDB; metabolite binding; score 237
41. GALR1 (Galanin receptor type 1): listed by MetaLinksDB; metabolite binding; score 921
42. GALR2 (Galanin receptor type 2): listed by MetaLinksDB; metabolite binding; score 921
43. GALR3 (Galanin receptor type 3): listed by MetaLinksDB; metabolite binding; score 921
44. GHSR (Growth hormone secretagogue receptor type 1): listed by MetaLinksDB; metabolite binding; score 300
45. GNRHR (Gonadotropin-releasing hormone receptor): listed by MetaLinksDB; metabolite binding; score 237
46. GPR119 (Glucose-dependent insulinotropic receptor): listed by MetaLinksDB; metabolite binding; score 237
47. GPR12 (G protein-coupled receptor 12): listed by MetaLinksDB; metabolite binding; score 237
48. GPR135 (G protein-coupled receptor 135): listed by MetaLinksDB; metabolite binding; score 237
49. GPR139 (Probable G protein-coupled receptor 139): listed by MetaLinksDB; metabolite binding; score 237
50. GPR142 (G protein-coupled receptor 142): listed by MetaLinksDB; metabolite binding; score 237
51. GPR148 (Probable G protein-coupled receptor 148): listed by MetaLinksDB; metabolite binding; score 237
52. GPR150 (Probable G protein-coupled receptor 150): listed by MetaLinksDB; metabolite binding; score 237
53. GPR151 (G protein-coupled receptor 151): listed by MetaLinksDB; metabolite binding; score 237
54. GPR173 (Probable G protein-coupled receptor 173): listed by MetaLinksDB; metabolite binding; score 237
55. GPR176 (G protein-coupled receptor 176): listed by MetaLinksDB; metabolite binding; score 237
56. GPR19 (Probable G protein-coupled receptor 19): listed by MetaLinksDB; metabolite binding; score 237
57. GPR22 (G protein-coupled receptor 22): listed by MetaLinksDB; metabolite binding; score 237
58. GPR26 (G protein-coupled receptor 26): listed by MetaLinksDB; metabolite binding; score 237
59. GPR27 (Probable G protein-coupled receptor 27): listed by MetaLinksDB; metabolite binding; score 237
60. GPR3 (G protein-coupled receptor 3): listed by MetaLinksDB; metabolite binding; score 237
61. GPR37 (Prosaposin receptor GPR37): listed by MetaLinksDB; metabolite binding; score 237
62. GPR37L1 (G protein-coupled receptor 37-like 1): listed by MetaLinksDB; metabolite binding; score 237
63. GPR39 (G protein-coupled receptor 39): listed by MetaLinksDB; metabolite binding; score 237
64. GPR45 (Probable G protein-coupled receptor 45): listed by MetaLinksDB; metabolite binding; score 237
65. GPR52 (G protein-coupled receptor 52): listed by MetaLinksDB; metabolite binding; score 237
66. GPR6 (G protein-coupled receptor 6): listed by MetaLinksDB; metabolite binding; score 237
67. GPR61 (G protein-coupled receptor 61): listed by MetaLinksDB; metabolite binding; score 237
68. GPR62 (G protein-coupled receptor 62): listed by MetaLinksDB; metabolite binding; score 237
69. GPR63 (Probable G protein-coupled receptor 63): listed by MetaLinksDB; metabolite binding; score 237
70. GPR65 (G protein-coupled receptor 65): listed by MetaLinksDB; metabolite binding; score 237
71. GPR78 (G protein-coupled receptor 78): listed by MetaLinksDB; metabolite binding; score 237
72. GPR83 (G protein-coupled receptor 83): listed by MetaLinksDB; metabolite binding; score 237
73. GPR84 (G protein-coupled receptor 84): listed by MetaLinksDB; metabolite binding; score 237
74. GPR85 (Probable G protein-coupled receptor 85): listed by MetaLinksDB; metabolite binding; score 237
75. GPR88 (G protein-coupled receptor 88): listed by MetaLinksDB; metabolite binding; score 237
76. GRPR (Gastrin-releasing peptide receptor): listed by MetaLinksDB; metabolite binding; score 237
77. HCRTR1 (Orexin/Hypocretin receptor type 1): listed by MetaLinksDB; metabolite binding; score 299
78. HCRTR2 (Orexin receptor type 2): listed by MetaLinksDB; metabolite binding; score 299
79. HRH2 (Histamine H2 receptor): listed by MetaLinksDB; metabolite binding; score 921
80. HRH3 (Histamine H3 receptor): listed by MetaLinksDB; metabolite binding; score 933
81. HRH4 (Histamine H4 receptor): listed by MetaLinksDB; metabolite binding; score 921
82. HTR1A (5-hydroxytryptamine receptor 1A): listed by MetaLinksDB; metabolite binding; score 935
83. HTR1B (5-hydroxytryptamine receptor 1B): listed by MetaLinksDB; metabolite binding; score 928
84. HTR1E (5-hydroxytryptamine receptor 1E): listed by MetaLinksDB; metabolite binding; score 921
85. HTR1F (5-hydroxytryptamine receptor 1F): listed by MetaLinksDB; metabolite binding; score 921
86. HTR2B (5-hydroxytryptamine receptor 2B): listed by MetaLinksDB; metabolite binding; score 237
87. HTR2C (5-hydroxytryptamine receptor 2C): listed by MetaLinksDB; metabolite binding; score 444
88. HTR4 (5-hydroxytryptamine receptor 4): listed by MetaLinksDB; metabolite binding; score 921
89. HTR5A (5-hydroxytryptamine receptor 5A): listed by MetaLinksDB; metabolite binding; score 921
90. HTR6 (5-hydroxytryptamine receptor 6): listed by MetaLinksDB; metabolite binding; score 921
91. HTR7 (5-hydroxytryptamine receptor 7): listed by MetaLinksDB; metabolite binding; score 944
92. KISS1R (KiSS-1 receptor): listed by MetaLinksDB; metabolite binding; score 237
93. LPAR1 (Lysophosphatidic acid receptor 1): listed by MetaLinksDB; metabolite binding; score 928
94. LPAR2 (Lysophosphatidic acid receptor 2): listed by MetaLinksDB; metabolite binding; score 933
95. LPAR3 (Lysophosphatidic acid receptor 3): listed by MetaLinksDB; metabolite binding; score 928
96. LTB4R (Leukotriene B4 receptor 1): listed by MetaLinksDB; metabolite binding; score 237
97. LTB4R2 (Leukotriene B4 receptor 2): listed by MetaLinksDB; metabolite binding; score 237
98. MC1R (Melanocyte-stimulating hormone receptor): listed by MetaLinksDB; metabolite binding; score 921
99. MC2R (Adrenocorticotropic hormone receptor): listed by MetaLinksDB; metabolite binding; score 921
100. MC3R (Melanocortin receptor 3): listed by MetaLinksDB; metabolite binding; score 921
101. MC4R (Melanocortin receptor 4): listed by MetaLinksDB; metabolite binding; score 928
102. MC5R (Melanocortin receptor 5): listed by MetaLinksDB; metabolite binding; score 927
103. MCHR1 (Melanin-concentrating hormone receptor 1): listed by MetaLinksDB; metabolite binding; score 921
104. MCHR2 (Melanin-concentrating hormone receptor 2): listed by MetaLinksDB; metabolite binding; score 921
105. MLNR (Motilin receptor): listed by MetaLinksDB; metabolite binding; score 237
106. NMBR (Neuromedin-B receptor): listed by MetaLinksDB; metabolite binding; score 237
107. NMUR1 (Neuromedin-U receptor 1): listed by MetaLinksDB; metabolite binding; score 921
108. NMUR2 (Neuromedin-U receptor 2): listed by MetaLinksDB; metabolite binding; score 921
109. NPBWR2 (Neuropeptides B/W receptor type 2): listed by MetaLinksDB; metabolite binding; score 921
110. NPFFR1 (Neuropeptide FF receptor 1): listed by MetaLinksDB; metabolite binding; score 294
111. NPFFR2 (Neuropeptide FF receptor 2): listed by MetaLinksDB; metabolite binding; score 294
112. NPSR1 (Neuropeptide S receptor): listed by MetaLinksDB; metabolite binding; score 921
113. NPY1R (Neuropeptide Y receptor type 1): listed by MetaLinksDB; metabolite binding; score 921
114. NPY2R (Neuropeptide Y receptor type 2): listed by MetaLinksDB; metabolite binding; score 921
115. NPY4R (Neuropeptide Y receptor type 4): listed by MetaLinksDB; metabolite binding; score 921
116. NPY5R (Neuropeptide Y receptor type 5): listed by MetaLinksDB; metabolite binding; score 921
117. NTSR1 (Neurotensin receptor type 1): listed by MetaLinksDB; metabolite binding; score 237
118. NTSR2 (Neurotensin receptor type 2): listed by MetaLinksDB; metabolite binding; score 237
119. OPN1LW (Long-wave-sensitive opsin 1): listed by MetaLinksDB; metabolite binding; score 237
120. OPN1SW (Short-wave-sensitive opsin 1): listed by MetaLinksDB; metabolite binding; score 237
121. OPN3 (Opsin-3): listed by MetaLinksDB; metabolite binding; score 237
122. OPN4 (Melanopsin): listed by MetaLinksDB; metabolite binding; score 237
123. OPN5 (Opsin-5): listed by MetaLinksDB; metabolite binding; score 237
124. OPRD1 (Delta-type opioid receptor): listed by MetaLinksDB; metabolite binding; score 921
125. OPRK1 (Kappa-type opioid receptor): listed by MetaLinksDB; metabolite binding; score 935
126. OPRL1 (Nociceptin receptor): listed by MetaLinksDB; metabolite binding; score 921
127. OPRM1 (Mu-type opioid receptor): listed by MetaLinksDB; metabolite binding; score 949
128. OXGR1 (2-oxoglutarate receptor 1): listed by MetaLinksDB; metabolite activation; score 980
129. OXTR (Oxytocin receptor): listed by MetaLinksDB; metabolite binding; score 307
130. P2RY1 (P2Y purinoceptor 1): listed by MetaLinksDB; metabolite activation; score 953
131. PRLHR (Prolactin-releasing peptide receptor): listed by MetaLinksDB; metabolite binding; score 237
132. PROKR1 (Prokineticin receptor 1): listed by MetaLinksDB; metabolite binding; score 237
133. PROKR2 (Prokineticin receptor 2): listed by MetaLinksDB; metabolite binding; score 237
134. PTGDR (Prostaglandin D2 receptor): listed by MetaLinksDB; metabolite binding; score 921
135. PTGER1 (Prostaglandin E2 receptor EP1 subtype): listed by MetaLinksDB; metabolite binding; score 237
136. PTGER2 (Prostaglandin E2 receptor EP2 subtype): listed by MetaLinksDB; metabolite binding; score 921
137. PTGER3 (Prostaglandin E2 receptor EP3 subtype): listed by MetaLinksDB; metabolite binding; score 928
138. PTGER4 (Prostaglandin E2 receptor EP4 subtype): listed by MetaLinksDB; metabolite binding; score 933
139. PTGFR (Prostaglandin F2-alpha receptor): listed by MetaLinksDB; metabolite binding; score 237
140. PTGIR (Prostacyclin receptor): listed by MetaLinksDB; metabolite binding; score 930
141. QRFPR (Pyroglutamylated RF-amide peptide receptor): listed by MetaLinksDB; metabolite binding; score 237
142. RET (Proto-oncogene tyrosine-protein kinase receptor Ret): listed by MetaLinksDB; metabolite binding; score 800
143. RHO (Rhodopsin): listed by MetaLinksDB; metabolite binding; score 491
144. RXFP3 (Relaxin-3 receptor 1): listed by MetaLinksDB; metabolite binding; score 921
145. RXFP4 (Relaxin-3 receptor 2): listed by MetaLinksDB; metabolite binding; score 921
146. SLC29A1 (Equilibrative nucleoside transporter 1): listed by MEBOCOST; metabolite transporter
147. SLC29A2 (Equilibrative nucleoside transporter 2): listed by MEBOCOST; metabolite transporter
148. SLC5A7 (High affinity choline transporter 1): listed by MetaLinksDB; metabolite activation; score 618
149. SSTR1 (Somatostatin receptor type 1): listed by MetaLinksDB; metabolite binding; score 929
150. SSTR2 (Somatostatin receptor type 2): listed by MetaLinksDB; metabolite binding; score 921
151. SSTR4 (Somatostatin receptor type 4): listed by MetaLinksDB; metabolite binding; score 921
152. SSTR5 (Somatostatin receptor type 5): listed by MetaLinksDB; metabolite binding; score 921
153. TAAR1 (Trace amine-associated receptor 1): listed by MetaLinksDB; metabolite binding; score 921
154. TAAR2 (Trace amine-associated receptor 2): listed by MetaLinksDB; metabolite binding; score 237
155. TAAR5 (Trace amine-associated receptor 5): listed by MetaLinksDB; metabolite binding; score 237
156. TAAR6 (Trace amine-associated receptor 6): listed by MetaLinksDB; metabolite binding; score 237
157. TAAR8 (Trace amine-associated receptor 8): listed by MetaLinksDB; metabolite binding; score 237
158. TBXA2R (Thromboxane A2 receptor): listed by MetaLinksDB; metabolite binding; score 570
159. TRHR (Thyrotropin-releasing hormone receptor): listed by MetaLinksDB; metabolite binding; score 383
160. TRPM4 (Transient receptor potential cation channel subfamily M member 4): listed by MetaLinksDB; metabolite inhibition
161. UTS2R (Urotensin-2 receptor): listed by MetaLinksDB; metabolite binding; score 237